Reaction: 6'-O-mycolyltrehalose-6'phosphate + D-mannopyranosyl-1-phosphoheptaprenol = 6-O-mycolyl-beta-D-mannopyranosyl-1-phosphoheptaprenol + 2 H(+) + alpha,alpha-trehalose 6-phosphate
Mass and charge balanced.
Compounds:
- 6'-O-mycolyltrehalose-6'phosphate (MNXM10383; chebi:133317), C90H173O16P, charge 0, SMILES CCCCCCCCCCCCCCCCCCCCCCCCCCC(C(=O)OC[C@H]1O[C@H](O[C@H]2O[C@H](COP(=O)(O)O)[C@@H](O)[C@H](O)[C@H]2O)[C@H](O)[C@@H](O)[C@@H]1O)[C@H](O)CCCCCCCCCCCCCCCC1CC1CCCCCCCCCCC1CC1CCCCCCCCCCCCCCCCCC
- D-mannopyranosyl-1-phosphoheptaprenol (MNXM3574; metacycM:CPD1G-69), C41H68O9P, charge -1, SMILES CC(C)=CCC/C(C)=C/CC/C(C)=C/CC/C(C)=C/CC/C(C)=C/CC/C(C)=C/CC/C(C)=C/COP(=O)([O-])O[C@H]1O[C@H](CO)[C@@H](O)[C@H](O)[C@@H]1O
- 6-O-mycolyl-beta-D-mannopyranosyl-1-phosphoheptaprenol (MNXM10384; metacycM:CPD1G-83), C119H218O11P, charge -1, SMILES CCCCCCCCCCCCCCCCCCCCCCCCCCC(C(=O)OC[C@H]1O[C@H](OP(=O)([O-])OC/C=C(\C)CC/C=C(\C)CC/C=C(\C)CC/C=C(\C)CC/C=C(\C)CC/C=C(\C)CCC=C(C)C)[C@@H](O)[C@@H](O)[C@@H]1O)[C@H](O)CCCCCCCCCCCCCCCC1CC1CCCCCCCCCCC1CC1CCCCCCCCCCCCCCCCCC
- H(+) (MNXM1; mnx:PROTON), H, charge 1, SMILES [H+]
- alpha,alpha-trehalose 6-phosphate (MNXM448; chebi:58429), C12H21O14P, charge -2, SMILES O=P([O-])([O-])OC[C@H]1O[C@H](O[C@H]2O[C@H](CO)[C@@H](O)[C@H](O)[C@H]2O)[C@H](O)[C@@H](O)[C@@H]1O

The same reaction in each source database:
- MetaCyc: 6-O-mycolyl-beta-D-mannopyranosyl-1-phosphoheptaprenol + alpha,alpha-trehalose 6-phosphate => 6-O-alpha-mycolyl-trehalose 6-phosphate + D-mannopyranosyl-1-phosphoheptaprenol
- ModelSEED: Trehalose 6-phosphate + 6-O-mycolyl-beta-D-mannopyranosyl-1-phosphoheptaprenol = D-mannopyranosyl-1-phosphoheptaprenol + 6-O-mycolyl-trehalose-6-phosphate

Names: 6-O-mycolyl-trehalose O-mycolyltransferase; RXN1G-807.c

Source identifiers: MetaCyc RXN1G-807, ModelSEED rxn26699
MetaNetX MNXR123613
